Fenthion
Xenopus laevis, Comparative Toxicogenomics Database, MeSH D005284

Interactions in context:
- Fenthion inhibits the reaction [[6-fluorotestosterone co-treated with Norgestrel] binds to and results in increased activity of AR.L protein] (PMID 33049310)
- Fenthion binds to and results in increased activity of ESR1.L protein (PMID 33049310)
- Fenthion binds to and results in increased activity of ESR2.L protein (PMID 33049310)
